Gdap8 (MGI:MGI:1338007)
GO-CAM causal activity model. Organism: Mus musculus.

Annotated activities:
- Gdap8 acts causally upstream of or within response to retinoic acid [PMID 10217254]